Pathway: menaquinone biosynthesis
Organism: Yersinia pestis

Class: Quinol/quinone metabolism

Member: o-succinylbenzoate synthase, gene menC (YPO2524), UniProt P58487, EC 4.2.1.113
  (1R,6R)-6-hydroxy-2-succinyl-cyclohexa-2,4-diene-1-carboxylate = 2-succinylbenzoate + H2O [RHEA:10196]
  Cofactors: a divalent metal cation
  Evidence for the pathway: by sequence model
Member: 2-succinyl-5-enolpyruvyl-6-hydroxy-3-cyclohexene-1-carboxylate synthase, gene menD (YPO2527), UniProt Q7CJ76, EC 2.2.1.9
  isochorismate + 2-oxoglutarate + H(+) = 5-enolpyruvoyl-6-hydroxy-2-succinyl-cyclohex-3-ene-1-carboxylate + CO2 [RHEA:25593]
  Cofactors: Mg(2+), Mn(2+), thiamine diphosphate
  Function: Catalyzes the thiamine diphosphate-dependent decarboxylation of 2-oxoglutarate and the subsequent addition of the resulting succinic semialdehyde-thiamine pyrophosphate anion to isochorismate to yield 2-succinyl-5-enolpyruvyl-6-hydroxy-3-cyclohexene-1-carboxylate (SEPHCHC).
  Evidence for the pathway: by sequence model
Member: 2-succinyl-6-hydroxy-2,4-cyclohexadiene-1-carboxylate synthase, gene menH (YPO2526), UniProt Q7CJ75, EC 4.2.99.20
  5-enolpyruvoyl-6-hydroxy-2-succinyl-cyclohex-3-ene-1-carboxylate = (1R,6R)-6-hydroxy-2-succinyl-cyclohexa-2,4-diene-1-carboxylate + pyruvate [RHEA:25597]
  Evidence for the pathway: by sequence model

Sub-pathway: menaquinol from 1,4-dihydroxy-2-naphthoate
Step 2 of 2: Ubiquinone/menaquinone biosynthesis C-methyltransferase UbiE, gene ubiE (YPO3781), UniProt Q8D1I3, EC 2.1.1.163, 2.1.1.201
  a 2-demethylmenaquinol + S-adenosyl-L-methionine = a menaquinol + S-adenosyl-L-homocysteine + H(+) [RHEA:42640]
  a 2-methoxy-6-(all-trans-polyprenyl)benzene-1,4-diol + S-adenosyl-L-methionine = a 5-methoxy-2-methyl-3-(all-trans-polyprenyl)benzene-1,4-diol + S-adenosyl-L-homocysteine + H(+) [RHEA:28286]
  Function: Methyltransferase required for the conversion of demethylmenaquinol (DMKH2) to menaquinol (MKH2) and the conversion of 2-polyprenyl-6-methoxy-1,4-benzoquinol (DDMQH2) to 2-polyprenyl-3-methyl-6-methoxy-1,4-benzoquinol (DMQH2).
  Evidence for the pathway: by sequence model
